Glycerol degradation via glycerol kinase pathway in Pseudomonas putida (strain GB-1)

Class: Polyol metabolism

Sub-pathway: sn-glycerol 3-phosphate from glycerol
Step 1 of 1: Glycerol kinase, gene glpK (PputGB1_4337), UniProt B0KUG0, EC 2.7.1.30
  glycerol + ATP = sn-glycerol 3-phosphate + ADP + H(+) [RHEA:21644]
  Regulation: Inhibited by fructose 1,6-bisphosphate (FBP).
  Function: Key enzyme in the regulation of glycerol uptake and metabolism. Catalyzes the phosphorylation of glycerol to yield sn-glycerol 3-phosphate.
  Evidence for the pathway: by sequence model
